Reaction: GDP (MNXM1103285) + Lea glycolipid (MNXM8834) = Type IIH glycolipid (MNXM1104481) + GDP-L-fucose (MNXM1364175)
Not balanced or not checked.

The same reaction in each source database:
- BiGG: GDP C10H12N5O11P2 + Lea glycolipid = Type IIH glycolipid + GDP-L-fucose

Names: HMR 8287

Source identifiers: BiGG HMR_8287
MetaNetX MNXR158855
